Protein: Ksr2 (kinase suppressor of ras 2)
Species: Mus musculus
Database: PhosphoSitePlus regulatory sites
Protein type: EC 2.7.11.1; KINASE; Kinase, protein; Protein kinase, Ser/Thr (non-receptor); Protein kinase, TKL
UniProt: Q3UVC0

Modified sites with a known effect (2):
- S314 phosphorylation: TALHRSKsHEFQLGN | function: molecular association, regulation; intracellular localization | protein binding: 14-3-3 beta (induced) | PMID 19560418
- S475 phosphorylation: ARLVRTEsVPCDINN | function: molecular association, regulation; intracellular localization | protein binding: 14-3-3 beta (induced) | PMID 19560418
